SSE1 (SGD:S000006027)
Organism: Saccharomyces cerevisiae S288C
Type: Gene Ontology causal activity model

Annotated activities:
- SSE1 has ATP binding [PMID 17154545]
- SSE1 has adenyl-nucleotide exchange factor activity [PMID 17154545]
- SSE1 acts in protein folding [PMID 10480867]
- SSE1 acts in proteasomal ubiquitin-independent protein catabolic process [PMID 29507114]
- SSE1 acts in proteasome-mediated ubiquitin-dependent protein catabolic process [PMID 29507114]
- SSE1 acts in protein refolding [PMID 16688212]
- SSE1 acts in autophagy [PMID 31962153]
- SSE1 has peptide binding [PMID 18539149]
Other statements:
- SSE1 (located in cytoplasm) [PMID 14562095]